Dgka (MGI:MGI:102952)
Organism: Mus musculus
Type: Gene Ontology causal activity model

Annotated activities:
- Dgka has ATP-dependent diacylglycerol kinase activity [PMID 12832407]
- Dgka has phospholipid binding [PMID 12832407]
Other statements:
- Dgka (located in cytosol) [PMID 12832407]
- Dgka (located in plasma membrane) [PMID 12832407]